# AraC family transcriptional regulator, mar-sox-rob regulon activator
KEGG ortholog K13631
Symbol: soxS

[Functional classification]
  KEGG Orthology (KO) > Brite Hierarchies > Protein families: genetic information processing > Transcription factors
  Transcription factors > Prokaryotic type > Helix-turn-helix > AraC family

[Genes in model organisms]
  Escherichia coli K-12 MG1655: soxS

[Cross-references]
  COG: COG2207

[References]
  Liu H et al. Redox-dependent transcriptional regulation. Circ Res 97:967-74 (2005) PMID:16284189
  Li Z and Demple B. SoxS, an activator of superoxide stress genes in Escherichia coli. Purification and interaction with DNA. J Biol Chem 269:18371-7 (1994) PMID:8034583
